Pathway: dimethylallyl diphosphate biosynthesis
Organism: Salmonella paratyphi C (strain RKS4594)

Class: Isoprenoid biosynthesis

Sub-pathway: dimethylallyl diphosphate from (2E)-4-hydroxy-3-methylbutenyl diphosphate
Step 1 of 1: 4-hydroxy-3-methylbut-2-enyl diphosphate reductase, gene ispH (SPC_0052), UniProt C0Q4I9, EC 1.17.7.4
  isopentenyl diphosphate + 2 oxidized [2Fe-2S]-[ferredoxin] + H2O = (2E)-4-hydroxy-3-methylbut-2-enyl diphosphate + 2 reduced [2Fe-2S]-[ferredoxin] + 2 H(+) [RHEA:24488]
  dimethylallyl diphosphate + 2 oxidized [2Fe-2S]-[ferredoxin] + H2O = (2E)-4-hydroxy-3-methylbut-2-enyl diphosphate + 2 reduced [2Fe-2S]-[ferredoxin] + 2 H(+) [RHEA:24825]
  Cofactors: [4Fe-4S] cluster
  Evidence for the pathway: by sequence model

Sub-pathway: dimethylallyl diphosphate from isopentenyl diphosphate
Step 1 of 1: Isopentenyl-diphosphate Delta-isomerase, gene idi (SPC_3098), UniProt C0PY11, EC 5.3.3.2
  isopentenyl diphosphate = dimethylallyl diphosphate [RHEA:23284]
  Cofactors: Mg(2+), Mn(2+)
  Location: Cytoplasm
  Evidence for the pathway: by sequence model
